One subsystem of Haecon_GEMv05, a genome-scale metabolic model of Haemonchus contortus: 37 reactions and 5 genes.

reaction | equation | compartment | EC | gene rule | PMID
MAR07501 | chondroitin sulfate A (GalNAc4S-GlcA) proteoglycan + H2O → [protein]-L-serine + chondroitin sulfate A (GalNAc4S-GlcA), free chain | lysosome | - | - | -
MAR07503 | chondroitin sulfate A (GalNAc4S-GlcA), free chain + 2 H2O → chondroitin sulfate A (GalNAc4S-GlcA), degradation product 2 + H+ + N-acetylgalactosamine + sulfate | lysosome | 3.2.1.35, 3.2.1.52 | V3C99_012647 or V3C99_014236 or V3C99_014237 | -
MAR07505 | chondroitin sulfate A (GalNAc4S-GlcA), degradation product 2 + H2O → chondroitin sulfate A (GalNAc4S-GlcA), degradation product 3 + glucuronate | lysosome | 3.2.1.31 | V3C99_003803 | -
MAR07504 | chondroitin sulfate A (GalNAc4S-GlcA), degradation product 1 + H2O → chondroitin sulfate A (GalNAc4S-GlcA), degradation product 2 + N-acetylgalactosamine | lysosome | 3.2.1.52 | V3C99_014236 or V3C99_014237 | -
MAR07507 | chondroitin sulfate A (GalNAc4S-GlcA), degradation product 4 + H2O → chondroitin sulfate A (GalNAc4S-GlcA), degradation product 5 + N-acetylgalactosamine | lysosome | 3.2.1.35, 3.2.1.52 | V3C99_012647 or V3C99_014236 or V3C99_014237 | -
MAR07508 | chondroitin sulfate A (GalNAc4S-GlcA), degradation product 5 + 4 H2O → D-xylose + 2 galactose + glucuronate + H+ + sulfate | lysosome | - | - | -
MAR07513 | chondroitin sulfate B - dermatan sulfate (IdoA2S-GalNAc4S) proteoglycan + H2O → [protein]-L-serine + chondroitin sulfate B - dermatan sulfate (IdoA2S-GalNAc4S), free chain | lysosome | - | - | -
MAR07515 | chondroitin sulfate B - dermatan sulfate (IdoA2S-GalNAc4S), free chain + 2 H2O → chondroitin sulfate B - dermatan sulfate (IdoA2S-GalNAc4S), degradation product 2 + H+ + N-acetylgalactosamine + sulfate | lysosome | 3.2.1.35, 3.2.1.52 | V3C99_012647 or V3C99_014236 or V3C99_014237 | -
MAR07516 | chondroitin sulfate B - dermatan sulfate (IdoA2S-GalNAc4S), degradation product 1 + H2O → chondroitin sulfate B - dermatan sulfate (IdoA2S-GalNAc4S), degradation product 2 + N-acetylgalactosamine | lysosome | 3.2.1.52 | V3C99_014236 or V3C99_014237 | -
MAR07525 | chondroitin sulfate C (GalNAc6S-GlcA) proteoglycan + H2O → [protein]-L-serine + chondroitin sulfate C (GalNAc6S-GlcA), free chain | lysosome | - | - | -
MAR07526 | chondroitin sulfate C (GalNAc6S-GlcA), free chain + H2O → chondroitin sulfate C (GalNAc6S-GlcA), degradation product 1 + H+ + sulfate | lysosome | 3.1.6.4, 3.2.1.18, 3.2.1.23, 3.4.16.5 | V3C99_008085 | -
MAR07528 | chondroitin sulfate C (GalNAc6S-GlcA), degradation product 1 + H2O → chondroitin sulfate C (GalNAc6S-GlcA), degradation product 2 + N-acetylgalactosamine | lysosome | 3.2.1.52 | V3C99_014236 or V3C99_014237 | -
MAR07529 | chondroitin sulfate C (GalNAc6S-GlcA), degradation product 2 + H2O → chondroitin sulfate C (GalNAc6S-GlcA), degradation product 3 + glucuronate | lysosome | 3.2.1.31 | V3C99_003803 | -
MAR07530 | chondroitin sulfate C (GalNAc6S-GlcA), degradation product 3 + H2O → chondroitin sulfate C (GalNAc6S-GlcA), degradation product 4 + H+ + sulfate | lysosome | 3.1.6.4, 3.2.1.18, 3.2.1.23, 3.4.16.5 | V3C99_008085 | -
MAR07532 | chondroitin sulfate C (GalNAc6S-GlcA), degradation product 4 + H2O → chondroitin sulfate C (GalNAc6S-GlcA), degradation product 5 + N-acetylgalactosamine | lysosome | 3.2.1.52 | V3C99_014236 or V3C99_014237 | -
MAR07533 | chondroitin sulfate C (GalNAc6S-GlcA), degradation product 5 + 4 H2O → D-xylose + 2 galactose + glucuronate + H+ + sulfate | lysosome | - | - | -
MAR07531 | chondroitin sulfate C (GalNAc6S-GlcA), degradation product 3 + 2 H2O → chondroitin sulfate C (GalNAc6S-GlcA), degradation product 5 + H+ + N-acetylgalactosamine + sulfate | lysosome | 3.2.1.52 | V3C99_014236 or V3C99_014237 | -
MAR07527 | chondroitin sulfate C (GalNAc6S-GlcA), free chain + 2 H2O → chondroitin sulfate C (GalNAc6S-GlcA), degradation product 2 + H+ + N-acetylgalactosamine + sulfate | lysosome | 3.2.1.52 | V3C99_014236 or V3C99_014237 | -
MAR07541 | chondroitin sulfate D (GlcNAc6S-GlcA2S) proteoglycan + H2O → [protein]-L-serine + chondroitin sulfate D (GlcNAc6S-GlcA2S), free chain | lysosome | - | - | -
MAR07542 | chondroitin sulfate D (GlcNAc6S-GlcA2S), free chain + H2O → chondroitin sulfate D (GlcNAc6S-GlcA2S), degradation product 1 + H+ + sulfate | lysosome | 3.1.6.4, 3.2.1.18, 3.2.1.23, 3.4.16.5 | V3C99_008085 | -
MAR07544 | chondroitin sulfate D (GlcNAc6S-GlcA2S), degradation product 1 + H2O → chondroitin sulfate D (GlcNAc6S-GlcA2S), degradation product 2 + N-acetylgalactosamine | lysosome | 3.2.1.52 | V3C99_014236 or V3C99_014237 | -
MAR07545 | chondroitin sulfate D (GlcNAc6S-GlcA2S), degradation product 2 + H2O → chondroitin sulfate D (GlcNAc6S-GlcA2S), degradation product 3 + H+ + sulfate | lysosome | - | - | -
MAR07546 | chondroitin sulfate D (GlcNAc6S-GlcA2S), degradation product 3 + H2O → chondroitin sulfate D (GlcNAc6S-GlcA2S), degradation product 4 + glucuronate | lysosome | 3.2.1.31 | V3C99_003803 | -
MAR07547 | chondroitin sulfate D (GlcNAc6S-GlcA2S), degradation product 4 + H2O → chondroitin sulfate D (GlcNAc6S-GlcA2S), degradation product 5 + H+ + sulfate | lysosome | 3.1.6.4, 3.2.1.18, 3.2.1.23, 3.4.16.5 | V3C99_008085 | -
MAR07549 | chondroitin sulfate D (GlcNAc6S-GlcA2S), degradation product 5 + H2O → chondroitin sulfate D (GlcNAc6S-GlcA2S), degradation product 6 + N-acetylgalactosamine | lysosome | 3.2.1.52 | V3C99_014236 or V3C99_014237 | -
MAR07550 | chondroitin sulfate D (GlcNAc6S-GlcA2S), degradation product 6 + H2O → chondroitin sulfate C (GalNAc6S-GlcA), degradation product 5 + H+ + sulfate | lysosome | - | - | -
MAR07548 | chondroitin sulfate D (GlcNAc6S-GlcA2S), degradation product 4 + 2 H2O → chondroitin sulfate D (GlcNAc6S-GlcA2S), degradation product 6 + H+ + N-acetylgalactosamine + sulfate | lysosome | 3.2.1.52 | V3C99_014236 or V3C99_014237 | -
MAR07543 | chondroitin sulfate D (GlcNAc6S-GlcA2S), free chain + 2 H2O → chondroitin sulfate D (GlcNAc6S-GlcA2S), degradation product 2 + H+ + N-acetylgalactosamine + sulfate | lysosome | 3.2.1.52 | V3C99_014236 or V3C99_014237 | -
MAR07557 | chondroitin sulfate E (GalNAc4,6diS-GlcA) proteoglycan + H2O → [protein]-L-serine + chondroitin sulfate E (GalNAc4,6diS-GlcA), free chain | lysosome | - | - | -
MAR07559 | chondroitin sulfate E (GalNAc4,6diS-GlcA), free chain + 3 H2O → chondroitin sulfate E (GalNAc4,6diS-GlcA), degradation product 3 + 2 H+ + N-acetylgalactosamine + 2 sulfate | lysosome | 3.2.1.35, 3.2.1.52 | V3C99_012647 or V3C99_014236 or V3C99_014237 | -
MAR07562 | chondroitin sulfate E (GalNAc4,6diS-GlcA), degradation product 3 + H2O → chondroitin sulfate E (GalNAc4,6diS-GlcA), degradation product 4 + glucuronate | lysosome | 3.2.1.31 | V3C99_003803 | -
MAR07563 | chondroitin sulfate E (GalNAc4,6diS-GlcA), degradation product 4 + 3 H2O → chondroitin sulfate E (GalNAc4,6diS-GlcA), degradation product 7 + 2 H+ + N-acetylgalactosamine + 2 sulfate | lysosome | 3.2.1.52 | V3C99_014236 or V3C99_014237 | -
MAR07567 | chondroitin sulfate E (GalNAc4,6diS-GlcA), degradation product 7 + 5 H2O → D-xylose + 2 galactose + glucuronate + 2 H+ + 2 sulfate | lysosome | - | - | -
MAR07560 | chondroitin sulfate E (GalNAc4,6diS-GlcA), degradation product 1 + H2O → chondroitin sulfate E (GalNAc4,6diS-GlcA), degradation product 2 + H+ + sulfate | lysosome | 3.1.6.4, 3.2.1.18, 3.2.1.23, 3.4.16.5 | V3C99_008085 | -
MAR07561 | chondroitin sulfate E (GalNAc4,6diS-GlcA), degradation product 2 + H2O → chondroitin sulfate E (GalNAc4,6diS-GlcA), degradation product 3 + N-acetylgalactosamine | lysosome | 3.2.1.52 | V3C99_014236 or V3C99_014237 | -
MAR07565 | chondroitin sulfate E (GalNAc4,6diS-GlcA), degradation product 5 + H2O → chondroitin sulfate E (GalNAc4,6diS-GlcA), degradation product 6 + H+ + sulfate | lysosome | 3.4.16.5, 3.2.1.35, 3.1.6.4, 3.2.1.23 | V3C99_008085 or V3C99_012647 | -
MAR07566 | chondroitin sulfate E (GalNAc4,6diS-GlcA), degradation product 6 + H2O → chondroitin sulfate E (GalNAc4,6diS-GlcA), degradation product 7 + N-acetylgalactosamine | lysosome | 3.2.1.52 | V3C99_014236 or V3C99_014237 | -

Genes: V3C99_012647, V3C99_014236, V3C99_014237, V3C99_003803, V3C99_008085

Subsystem: Chondroitin sulfate degradation